Organism: Homo sapiens

Steps in order:

1. Binding
Equation: G alpha i_GDP:(G beta:G gamma) [plasma membrane] + GPCR [integral component of plasma membrane] => GPCR:G proteins {form 3} [plasma membrane]
Where:
  G alpha i_GDP:(G beta:G gamma) = complex of G beta:G gamma, G alpha i_GDP
  G beta:G gamma = complex of G gamma, G beta
  G gamma: any of GNGT2
  G beta: any of GNB5, GNB3
  G alpha i_GDP = complex of GDP, G alpha i
  G alpha i: any of GNAI1, GNAI2
  GPCR: any of FZD2, DRD2, SMO, GRM8, AGTR2, ADORA1, FZD3, DRD3, FZD6, CXCR2, CXCR1, FZD7, DRD5, DRD4, GRM2, GRM6, AGTR1, GRM4, GRM3, GRM7, FZD10, FZD9, FZD1, DRD1, GRM1, FZD4, FZD8, GRM5, ADORA2B, ADORA2A, FZD5
  GPCR:G proteins {form 3} = complex of G alpha i_GDP:(G beta:G gamma), GPCR
PMID: 14734786
Leads to: step 2

2. Gdp-gtp exchange
Equation: G alpha i_GDP => G alpha i_GTP
Takes place in: plasma membrane
Where:
  G alpha i_GTP = complex of G alpha i, GTP
PMID: 14734786

Genes (36): ADORA1, ADORA2A, ADORA2B, AGTR1, AGTR2, CXCR1, CXCR2, DRD1, DRD2, DRD3, DRD4, DRD5, FZD1, FZD10, FZD2, FZD3, FZD4, FZD5, FZD6, FZD7, FZD8, FZD9, GNAI1, GNAI2, GNB3, GNB5, GNGT2, GRM1, GRM2, GRM3, GRM4, GRM5, GRM6, GRM7, GRM8, SMO

Pathway: G alpha i GDP-GTP exchange signaling ( GPCR signaling (G alpha i) )
INOH (Pathway Commons 12) P86

PMID: 14734786